SynGO synapse annotation of Lrrtm1
Organism: Rattus norvegicus
Type: Gene Ontology causal activity model
Rationale: Fig. 5a shows that trsnsfected YFP-LRRTM1 colocalize with VGLUT1 and PSD-95 Literal: "To begin to assess subcellular localization, we created extracellular YFP fusions of LRRTM1 and LRRTM2 and transfected hippocampal neurons in culture. YFP-LRRTM-1 or -2 expressed at low level in hippocampal neurons traffic to dendrites and assume a punctate, synaptic-like pattern (Figures 5A-5C). YFP-LRRTM-1 or -2 colocalized with PSD-95 family proteins opposite VGLUT1 puncta. YFP-LRRTM-1 and -2 appeared to be exclusively colocalized with the excitatory postsynaptic scaffolding proteins of the PSD-95 family but not with the inhibitory postsynaptic scaffolding protein gephyrin." 8/6/2017 Pim - Localization of LRRTM1 to the postsynaptic membrane is derived from (i) colocalization with PSD-95 and (ii) the TM domains of the proteins, (iii) the compartment of related protein LRRTM2 (Fig.7), and, most importantly, the (iii) synaptogenic ability of the protein when expressed on the plasma membrane of non-neuronal cells. It must be noted that in this publication and in others (PMID:17667961) the protein is very inefficiently transported to the plasma membrane. Literal: "Although the most synaptogenic factors tended to have increased axon contact area, the same phenomenon did not hold true for LRRTM1-CFP. This result is likely due to the reduced surface expression of LRRTM1 relative to the other family members. We observed that LRRTM1 accumulates extensively in the endoplasmic reticulum of transfected nonneuronal cells (data not shown), and this result has been observed previously (Francks et al., 2007)." - I agree with the experts to not choose a more specific term "postsynaptic density memrane" because of the sub-resolution data.. Experimental description: Fig. 5a shows rat YFP-LRRTM1 overexpression in rat hippocampal neurons Literal from M&M and Supplemental Experimental Procedures "Cell Culture Cultures of hippocampal neurons were prepared from E18 rat embryos according to previously described protocols" "Cloning full-length LRRTMs Full length cDNAs for LRRTMs were made using RT-PCR from p11 rat brain total RNA."

Annotated activities:
1. activity of Lrrtm1 [cell-based assay, over expression analysis, wide-field fluorescence microscopy: PMID 19285470]
   occurs in: postsynaptic membrane (part of glutamatergic synapse (part of hippocampal formation)) [PMID 19285470]

Gene products: Lrrtm1